Pathway: selenocysteinyl-tRNA(Sec) biosynthesis
Organism: Pseudoalteromonas translucida (strain TAC 125)

Class: Aminoacyl-tRNA biosynthesis

Sub-pathway: L-seryl-tRNA(Sec) from L-serine and tRNA(Sec)
Step 1 of 1: Serine--tRNA ligase, gene serS (PSHAa1712), UniProt Q3IH21, EC 6.1.1.11
  tRNA(Ser) + L-serine + ATP = L-seryl-tRNA(Ser) + AMP + diphosphate + H(+) [RHEA:12292]
  tRNA(Sec) + L-serine + ATP = L-seryl-tRNA(Sec) + AMP + diphosphate + H(+) [RHEA:42580]
  Location: Cytoplasm
  Function: Catalyzes the attachment of serine to tRNA(Ser). Is also able to aminoacylate tRNA(Sec) with serine, to form the misacylated tRNA L-seryl-tRNA(Sec), which will be further converted into selenocysteinyl-tRNA(Sec).
  Evidence for the pathway: by sequence model
